(25R)-3beta-hydroxycholest-5-en-7-one-26-al (cpd41562) in ModelSEED biochemistry

formula C27H42O3, charge 0; SMILES C[C@H](CCC[C@@H](C)C=O)[C@H]1CC[C@H]2[C@@H]3C(=O)C=C4C[C@@H](O)CC[C@]4(C)[C@H]3CC[C@]12C; InChIKey QIBLFDGXKLKYFD-HNFKANRHSA-N

Synonyms: (25R)-3beta-hydroxy-7-oxocholest-5-en-26-al; (3beta,25R)-3-hydroxy-7-oxocholest-5-en-26-al

ChEBI 87677

Formed in:
- O2 + 2 H+ + 2 Reduced adrenodoxin + (25R)-3beta,26-dihydroxycholest-5-en-7-one <=> 2 H2O + 2 Oxidized adrenodoxin + (25R)-3beta-hydroxycholest-5-en-7-one-26-al (rxn52457)
Consumed in:
- O2 + H+ + 2 Reduced adrenodoxin + (25R)-3beta-hydroxycholest-5-en-7-one-26-al <=> H2O + 2 Oxidized adrenodoxin + (25R)-3beta-hydroxycholest-5-en-7-one-26-oate (rxn52458)